# Neuraminidase (gene NA, UniProt Q09104, HMDBP14271)

Organism: Influenza A virus (A/swine/Hong Kong/3/1976(H3N2))
EC: 3.2.1.18
Specific function: Catalyzes the removal of terminal sialic acid residues from viral and cellular glycoconjugates. Cleaves off the terminal sialic acids on the glycosylated HA during virus budding to facilitate virus release. Additionally helps virus spread through the circulation by further removing sialic acids from the cell surface. These cleavages prevent self-aggregation and ensure the efficient spread of the progeny virus from cell to cell. Otherwise, infection would be limited to one round of replication. Described as a receptor-destroying enzyme because it cleaves a terminal sialic acid from the cellular receptors. May facilitate viral invasion of the upper airways by cleaving the sialic acid moieties on the mucin of the airway epithelial cells. Likely to plays a role in the budding process through its association with lipid rafts during intracellular transport. May additionally display a raft-association independent effect on budding. Plays a role in the determination of host range restriction on replication and virulence. Sialidase activity in late endosome/lysosome traffic seems to enhance virus replication.
Domains: Neur (PF00064)

## Gene Ontology
Biological process: carbohydrate metabolic process; viral budding from plasma membrane
Cellular component: virion membrane; integral to membrane; host cell plasma membrane
Molecular function: exo-alpha-(2->8)-sialidase activity; exo-alpha-(2->6)-sialidase activity; exo-alpha-(2->3)-sialidase activity; metal ion binding

## References
PMID 16192481, PMID 7897351, PMID 15567494, PMID 15744059, PMID 2005434